Pathway figure: Multiplexing Bioluminescent and Fluorescent Reporters to Monitor Live Cells
Paper: Multiplexing Bioluminescent and Fluorescent Reporters to Monitor Live Cells. Michael Haugwitz, et al. Curr Chem Genomics. 2008;1:11-19. PMC2774656, F4
Candidate Homo sapiens genes, from OCR of the figure and alias matching: IKBKB, REL, NFKB1, RELA, NFKB2, RELB, TNF

Caption: Panel A. Requirement for active proteasomes in TNF-α-induced, NFκB-dependent signaling. Inactive NFκB is sequestered in the cytoplasm by IκB. IκB must be phosphorylated upon TNF-α induction (1) and degraded by the proteasome (2) in order for NFκB to translocate to the nucleus and initiate signaling (3). Alternatively, when the proteasome is inhibited by the peptide ALLN (4), IκB is not degraded and NFκB cannot translocate (5). The status of the proteasome (active or inactive) can be monitored based on ZsProSensor-1 levels. Panel B. NFκB activation by TNF-α requires proteasomal activity. High levels of Metridia luciferase signal were only observed in the absence of ALLN and the presence of TNF-α. When the proteasome is inactivated by ALLN (monitored by increasing levels of ZsProSensor-1 fluorescence), the NFκB signaling pathway cannot respond effectively to TNF-α stimulation.
